3-Dehydroecdysone + NADH + H+ <=> Ecdysone + NAD+
KEGG reaction R08141

Equation:
3-Dehydroecdysone + NADH + H+ <=> Ecdysone + NAD+

Compounds:
- NAD+ (C00003, C21H28N7O14P2)
- NADH (C00004, C21H29N7O14P2)
- H+ (C00080, H)
- Ecdysone (C00477, C27H44O6)
- 3-Dehydroecdysone (C02513, C27H42O6)

Substrate-product pairs:
- NAD+ / NADH (RC00001)
- Ecdysone / 3-Dehydroecdysone (RC00154)

Pathways:
- Insect hormone biosynthesis (map00981)

Enzymes:
- (EC 1.1.1.-)

Comment:
- 3-dehydroecdysone 3beta-reductase

References:
- Takeuchi H et al. Regulation of ecdysteroid signalling during Drosophila development: identification, characterization and modelling of ecdysone oxidase, an enzyme involved in control of ligand concentration. Biochem J 389:637-45 (2005) PMID:15813704
